Caption: Schematic diagram of the Notch signaling pathway showing the ligand, receptor and translocation of the NICD domain. ADAM, a disintegrin and metalloproteinase; ANK, ankyrin repeats; Co-R, corepressor; CSL, CBF1/Su(H)/Lag-1; DSL, Delta/Serrate/Lag-2 motif; MAML, mastermind-like; NICD, Notch intracellular domain; NLS, nuclear localization sequence; NRR, negative regulatory region; PEST, proline/glutamic acid/serine/threonine-rich sequence; RAM, RBPJκ-associated module; TMD, transmembrane domain
Paper: The roles and activation of endocardial Notch signaling in heart regeneration. Huicong Li, et al. Cell Regen. 2021 Dec;10:3. PMC7847831, F1
Pathway figure: Notch signaling pathway showing the ligand, receptor and translocation of the NICD domain
